Organism: Escherichia coli K-12 MG1655
EC: 2.3.1.40, 6.2.1.20
Location: Cell inner membrane; Multi-pass membrane protein
General function: Involved in transferase activity, transferring acyl groups
Specific function: Plays a role in lysophospholipid acylation. Transfers fatty acids to the 1-position via an enzyme-bound acyl-ACP intermediate in the presence of ATP and magnesium. Its physiological function is to regenerate phosphatidylethanolamine from 2-acyl-glycero-3-phosphoethanolamine (2-acyl-GPE) formed by transacylation reactions or degradation by phospholipase A1

Reactions
Adenosine triphosphate + Long-chain fatty acid + Acyl-carrier protein <=> Adenosine monophosphate + Pyrophosphate + Acyl-[acyl-carrier protein]
Acyl-[acyl-carrier protein] + 2-Acyl-sn-glycero-3-phosphoethanolamine <=> Acyl-carrier protein + PE(14:0/14:0)
Caprylic acid + a holo-[acyl-carrier protein] + Adenosine triphosphate => Octanoyl-[acyl-carrier protein] + Adenosine monophosphate + Pyrophosphate
acyl carrier protein + Adenosine triphosphate + Palmitic acid => Adenosine monophosphate + Palmitoyl-ACP (n-C16:0ACP) + Pyrophosphate
acyl carrier protein + Adenosine triphosphate + Caprylic acid => Adenosine monophosphate + Octanoyl-ACP (n-C8:0ACP) + Pyrophosphate
acyl carrier protein + Adenosine triphosphate + Decanoate (N-C10:0) => Adenosine monophosphate + Decanoyl-ACP (n-C10:0ACP) + Pyrophosphate
acyl carrier protein + Adenosine triphosphate + Dodecanoate (N-C12:0) => Adenosine monophosphate + Dodecanoyl-ACP (n-C12:0ACP) + Pyrophosphate
acyl carrier protein + Adenosine triphosphate + Octadecanoate (N-C18:0) => Adenosine monophosphate + Octadecanoyl-ACP (n-C18:0ACP) + Pyrophosphate
acyl carrier protein + Adenosine triphosphate + Octadecenoate (N-C18:1) => Adenosine monophosphate + cis-octadec-11-enoyl-[acyl-carrier protein] (n-C18:1) + Pyrophosphate
acyl carrier protein + Adenosine triphosphate + tetradecanoate (n-C14:0) => Adenosine monophosphate + Myristoyl-ACP (n-C14:0ACP) + Pyrophosphate
acyl carrier protein + Adenosine triphosphate + Tetradecenoate (N-C14:1) => Adenosine monophosphate + Pyrophosphate + cis-tetradec-7-enoyl-[acyl-carrier protein] (n-C14:1)
Acyl-[acyl-carrier-protein] + O-(2-acyl-sn-glycero-3-phospho)ethanolamine => [acyl-carrier-protein] + O-(1-beta-acyl-2-acyl-sn-glycero-3-phospho)ethanolamine
Adenosine triphosphate + an acid + [acyl-carrier-protein] => Adenosine monophosphate + Pyrophosphate + acyl-[acyl-carrier-protein]

Metabolites
2-Acyl-sn-glycero-3-phosphoethanolamine (N-C12:0); 2-Acyl-sn-glycero-3-phosphoethanolamine (N-C14:0); 2-Acyl-sn-glycero-3-phosphoethanolamine (N-C14:1); 2-Acyl-sn-glycero-3-phosphoethanolamine (N-C16:0); 2-Acyl-sn-glycero-3-phosphoethanolamine (N-C16:1); 2-Acyl-sn-glycero-3-phosphoethanolamine (N-C18:0); 2-Acyl-sn-glycero-3-phosphoethanolamine (N-C18:1); 2-Acyl-sn-glycero-3-phosphoglycerol (n-C12:0); 2-Acyl-sn-glycero-3-phosphoglycerol (N-C14:0); 2-Acyl-sn-glycero-3-phosphoglycerol (N-C14:1); 2-Acyl-sn-glycero-3-phosphoglycerol (N-C16:0); 2-Acyl-sn-glycero-3-phosphoglycerol (N-C16:1); 2-Acyl-sn-glycero-3-phosphoglycerol (N-C18:0); 2-Acyl-sn-glycero-3-phosphoglycerol (N-C18:1); Adenosine monophosphate; Adenosine triphosphate; Caprylic acid; Decanoate (N-C10:0); Dodecanoate (N-C12:0); Myristic acid; Octadecanoate (N-C18:0); Octadecenoate (N-C18:1); Palmitic acid; Palmitoleic acid; PE(10:0(3-OH)/10:0(3-OH)); PE(10:0(3-OH)/10:0); PE(10:0(3-OH)/12:0(3-OH)); PE(10:0(3-OH)/12:0); PE(10:0(3-OH)/14:0(3-OH)); PE(10:0(3-OH)/14:0); PE(10:0(3-OH)/15:0); PE(10:0(3-OH)/15:0cyclo); PE(10:0(3-OH)/16:0); PE(10:0(3-OH)/16:1(9Z)); PE(10:0(3-OH)/17:0cycw7c); PE(10:0(3-OH)/18:1(9Z)); PE(10:0(3-OH)/19:0cycv8c); PE(10:0(3-OH)/19:iso); PE(10:0/10:0(3-OH)); PE(10:0/10:0); PE(10:0/12:0(3-OH)); PE(10:0/12:0); PE(10:0/14:0(3-OH)); PE(10:0/14:0); PE(10:0/15:0); PE(10:0/16:0); PE(10:0/16:1(9Z)); PE(10:0/17:0cycw7c); PE(10:0/18:0); PE(10:0/18:1(11Z)); PE(10:0/19:0cycw8c); PE(10:0/19:1(12Z)); PE(10:0/19:iso); PE(12:0(3-OH)/10:0(3-OH)); PE(12:0(3-OH)/10:0); PE(12:0(3-OH)/12:0(3-OH)); PE(12:0(3-OH)/12:0); PE(12:0(3-OH)/14:0(3-OH)); PE(12:0(3-OH)/14:0); PE(12:0(3-OH)/15:0); PE(12:0(3-OH)/15:0cyclo); PE(12:0(3-OH)/16:0); PE(12:0(3-OH)/16:1(9Z)); PE(12:0(3-OH)/17:0cycw7c); PE(12:0(3-OH)/18:1(9Z)); PE(12:0(3-OH)/19:0cycv8c); PE(12:0(3-OH)/19:iso); PE(12:0/10:0(3-OH)); PE(12:0/10:0); PE(12:0/12:0(3-OH)); PE(12:0/12:0); PE(12:0/14:0(3-OH)); PE(12:0/14:0); PE(12:0/15:0); PE(12:0/16:0); PE(12:0/16:1(9Z)); PE(12:0/17:0cycw7c); PE(12:0/18:0); PE(12:0/18:1(11Z)); PE(12:0/19:0cycw8c); PE(12:0/19:1(12Z)); PE(12:0/19:iso); PE(14:0(3-OH)/10:0(3-OH)); PE(14:0(3-OH)/10:0); PE(14:0(3-OH)/12:0(3-OH)); PE(14:0(3-OH)/12:0); PE(14:0(3-OH)/14:0(3-OH)); PE(14:0(3-OH)/14:0); PE(14:0(3-OH)/15:0); PE(14:0(3-OH)/15:0cyclo); PE(14:0(3-OH)/16:0); PE(14:0(3-OH)/16:1(9Z)); PE(14:0(3-OH)/17:0cycw7c); PE(14:0(3-OH)/18:1(9Z)); PE(14:0(3-OH)/19:0cycv8c); PE(14:0(3-OH)/19:iso); PE(14:0/10:0(3-OH)); PE(14:0/10:0); PE(14:0/12:0(3-OH)); PE(14:0/12:0); PE(14:0/14:0(3-OH)); PE(14:0/14:0); PE(14:0/16:0); PE(14:0/16:1(9Z)); PE(14:0/17:0); PE(14:0/17:0cycw7c); PE(14:0/18:1(11Z)); PE(14:0/19:0); PE(14:0/19:iso); PE(15:0/10:0(3-OH)); PE(15:0/10:0); PE(15:0/12:0(3-OH)); PE(15:0/12:0); PE(15:0/14:0(3-OH)); PE(15:0/17:0cycw7c); PE(15:0/19:iso); PE(15:0cyclo/10:0(3-OH)); PE(15:0cyclo/12:0(3-OH)); PE(15:0cyclo/14:0(3-OH)); PE(15:0cyclo/19:iso); PE(16:0/10:0(3-OH)); PE(16:0/10:0); PE(16:0/12:0(3-OH)); PE(16:0/12:0); PE(16:0/14:0(3-OH)); PE(16:0/14:0); PE(16:0/16:0); PE(16:0/16:1(9Z)); PE(16:0/17:0); PE(16:0/17:0cycw7c); PE(16:0/18:1(11Z)); PE(16:0/19:0); PE(16:0/19:0cycw8c); PE(16:0/19:iso); PE(16:1(9Z)/10:0(3-OH)); PE(16:1(9Z)/10:0); PE(16:1(9Z)/12:0(3-OH)); PE(16:1(9Z)/12:0); PE(16:1(9Z)/14:0(3-OH)); PE(16:1(9Z)/14:0); PE(16:1(9Z)/16:0); PE(16:1(9Z)/16:1(9Z)); PE(16:1(9Z)/17:0); PE(16:1(9Z)/18:1(11Z)); PE(16:1(9Z)/19:0); PE(16:1(9Z)/19:iso); PE(17:0/14:0); PE(17:0/16:0); PE(17:0/16:1(9Z)); PE(17:0/17:0); PE(17:0/18:1(11Z)); PE(17:0/19:0); PE(17:0cycw7c/10:0(3-OH)); PE(17:0cycw7c/10:0); PE(17:0cycw7c/12:0(3-OH)); PE(17:0cycw7c/12:0); PE(17:0cycw7c/14:0(3-OH)); PE(17:0cycw7c/17:0cycw7c); PE(17:0cycw7c/19:iso); PE(18:0/10:0); PE(18:0/12:0); PE(18:0/17:0cycw7c); PE(18:1(11Z)/10:0); PE(18:1(11Z)/12:0); PE(18:1(11Z)/14:0); PE(18:1(11Z)/16:0); PE(18:1(11Z)/16:1(9Z)); PE(18:1(11Z)/17:0); PE(18:1(11Z)/18:1(11Z)); PE(18:1(11Z)/19:0); PE(18:1(9Z)/10:0(3-OH)); PE(18:1(9Z)/12:0(3-OH)); PE(18:1(9Z)/14:0(3-OH)); PE(18:1(9Z)/19:iso); PE(19:0/14:0); PE(19:0/16:0); PE(19:0/16:1(9Z)); PE(19:0/17:0); PE(19:0/18:1(11Z)); PE(19:0/19:0); PE(19:0cycv8c/10:0(3-OH)); PE(19:0cycv8c/12:0(3-OH)); PE(19:0cycv8c/14:0(3-OH)); PE(19:0cycv8c/19:iso); PE(19:0cycw8c/10:0); PE(19:0cycw8c/12:0); PE(19:0cycw8c/17:0cycw7c); PE(19:1(12Z)/10:0); PE(19:1(12Z)/12:0); PE(19:iso/10:0(3-OH)); PE(19:iso/10:0); PE(19:iso/12:0(3-OH)); PE(19:iso/12:0); PE(19:iso/14:0(3-OH)); PE(19:iso/14:0); PE(19:iso/15:0); PE(19:iso/15:0cyclo); PE(19:iso/16:0); PE(19:iso/16:1(9Z)); PE(19:iso/17:0cycw7c); PE(19:iso/18:1(9Z)); PE(19:iso/19:0cycv8c); PE(19:iso/19:iso); PG(12:0/12:0); PG(14:0/14:0); PG(14:1(7Z)/14:1(7Z)); PG(16:0/16:0); PG(16:1(9Z)/16:1(9Z)); PG(18:0/18:0); PG(18:1(11Z)/18:1(11Z)); Pyrophosphate; Stearic acid; tetradecanoate (n-C14:0); Tetradecenoate (N-C14:1); Vaccenic acid

Gene Ontology
Function: acyltransferase activity; catalytic activity; transferase activity; transferase activity, transferring acyl groups; transferase activity, transferring acyl groups other than amino-acyl groups
Process: metabolic process

References
PMID 9278503, PMID 16738553, PMID 9515909, PMID 1649829, PMID 8300626, PMID 12664169

Protein: Bifunctional protein aas (aas, b2836, UniProt P31119); also called 2-acylglycerophosphoethanolamine acyltransferase, 2-acyl-GPE acyltransferase, Acyl-[acyl-carrier-protein]--phospholipid O-acyltransferase, Acyl-[acyl-carrier-protein] synthetase, Acyl-ACP synthetase, Long-chain-fatty-acid--[acyl-carrier-protein] ligase